Organism: Anaeromyxobacter sp. (strain K)

Sub-pathway: glycine from L-serine
Step 1 of 1: Serine hydroxymethyltransferase, gene glyA (AnaeK_2836), UniProt B4UIM7, EC 2.1.2.1
  (6R)-5,10-methylene-5,6,7,8-tetrahydrofolate + glycine + H2O = (6S)-5,6,7,8-tetrahydrofolate + L-serine [RHEA:15481]
  Cofactors: pyridoxal 5'-phosphate
  Location: Cytoplasm
  Evidence for the pathway: by sequence model

Pathway: glycine biosynthesis (amino-acid biosynthesis) in Anaeromyxobacter sp. (strain K).
